Reaction: 3-Fluoro-cis,cis-muconate = 4-Fluoromuconolactone
Mass and charge balanced.

The same reaction in each source database:
- KEGG: 3-Fluoro-cis,cis-muconate <=> 4-Fluoromuconolactone
- ModelSEED: H+ + 3-Fluoro-cis,cis-muconate = 4-Fluoromuconolactone

Names: 4-fluoromuconolactone lyase (decyclizing); R08116; muconate cycloisomerase
EC numbers: 5.5.1.1 (muconate cycloisomerase)
Source identifiers: KEGG R08116, ModelSEED rxn07904
MetaNetX MNXR111695
